CCL21: pathway-derived functional interactions
Reactome functional interaction network. Organism: Homo sapiens.

CCL21 acts on [activation] GRK6.
CCL21 is functionally linked, without direction, to [same complex, shared input] ACKR4, C5AR1, CCR1, CCR10, CCR4, CCR6, CCR7, CCR8, CXCR2, CXCR4, CXCR6, GNA15, GNAI1, GNAI2, GNAI3, GNAT3, GNB1, GNB3, GNG10, GNG12, GNG2, GNG3, GNG4, GNG5, GNG7, GNG8.
CCL21 is inhibited by (-) [inhibition] GPSM1, GPSM3.